Relations of Homo sapiens HLA-DQB1 in Comparative Toxicogenomics Database, through Pathway Commons
Pathway Commons computed the links between genes from records about chemicals. Many just mean that two genes share a chemical or a treatment in the cited papers.

HLA-DQB1 has its expression controlled by NOG [PMID 27188386].
HLA-DQB1 is affected by Arsenic [PMID 18414638]; Mercury [PMID 16823088, 19937285]; Selenium [PMID 19244175]; Vitamin E [PMID 19244175]; aflatoxin B1 [PMID 22100608]; all-trans-retinoic acid [PMID 23830798]; amoxicillin [PMID 25811541]; benzo[a]pyrene [PMID 27901495, 32234424]; bis(2-ethylhexyl) phthalate [PMID 31163220]; bisphenol A [PMID 31601247]; carbamazepine [PMID 25811541]; cefuroxime [PMID 25811541]; clothianidin [PMID 31626844]; dexamethasone [PMID 12732289]; dorsomorphin [PMID 27188386]; doxorubicin [PMID 16404146, 29803840]; entinostat [PMID 27188386]; fenoprofen [PMID 25811541]; fulvestrant [PMID 31601247]; isotretinoin [PMID 20436886]; ketoprofen [PMID 25811541]; levonorgestrel [PMID 19074003]; methyl methanesulfonate [PMID 23649840]; methylisothiazolinone [PMID 31629900]; methylmercury chloride [PMID 28001369].
HLA-DQB1 is affected by metronidazole [PMID 25811541]; nickel atom [PMID 23195993, 24768652]; nifedipine [PMID 25811541]; oxaprozin [PMID 25811541]; panobinostat [PMID 27188386]; paracetamol [PMID 26690555]; pentamidine [PMID 25811541]; rifampicin [PMID 25811541]; rigosertib [PMID 22351695]; silicon dioxide [PMID 25351596]; simvastatin [PMID 25811541]; tamibarotene [PMID 17229644]; testosterone enanthate [PMID 17440010]; testosterone undecanoate [PMID 19074003]; tolmetin [PMID 25811541]; trichostatin A [PMID 24935251]; valproic acid [PMID 23179753, 24383497, 24935251, 25979313, 26272509, 27188386 and 2 more]; zebularine [PMID 19194470].